Fgf8 (MGI:MGI:99604)
Organism: Mus musculus
Type: Gene Ontology causal activity model

Annotated activities:
- Fgf8 acts causally upstream of or within MAPK cascade (occurs in mesodermal cell; occurs in mesenchyme derived from splanchnopleure) [mutant phenotype: PMID 16720880]
- Fgf8 acts causally upstream of or within corticotropin hormone secreting cell differentiation [direct assay: PMID 9463347]
- Fgf8 acts causally upstream of or within positive regulation of gene expression (input Pax9) [direct assay: PMID 9244299]
- Fgf8 acts causally upstream of or within forebrain morphogenesis [mutant phenotype: PMID 16613831]
- Fgf8 acts causally upstream of or within cell fate commitment (occurs in organ of Corti) [genetic interaction: PMID 15809037]
- Fgf8 acts causally upstream of or within negative regulation of apoptotic process [genetic interaction, mutant phenotype: PMID 16245339, PMID 16720880]
- Fgf8 acts causally upstream of or within pallium development [mutant phenotype: PMID 16613831]
- Fgf8 acts causally upstream of or within positive regulation of gene expression (input Nodal) [mutant phenotype: PMID 10411502]
- Fgf8 acts causally upstream of or within branching involved in ureteric bud morphogenesis [mutant phenotype: PMID 16049111]
- Fgf8 acts causally upstream of or within positive regulation of organ growth [genetic interaction: PMID 19389367]
- Fgf8 acts causally upstream of or within male genitalia development (results in development of genital tubercle) [direct assay: PMID 12783783]
- Fgf8 acts causally upstream of or within signal transduction involved in regulation of gene expression [direct assay: PMID 18462699]
- Fgf8 acts causally upstream of or within lung development (results in development of lung) [mutant phenotype: PMID 10411502]
- Fgf8 acts causally upstream of or within embryonic heart tube development (results in development of heart) [mutant phenotype: PMID 16720879]
- Fgf8 acts causally upstream of or within pharyngeal system development (results in development of branchial arch) [genetic interaction: PMID 21364285]
- Fgf8 acts causally upstream of or within lung morphogenesis [mutant phenotype: PMID 10411502]
- Fgf8 acts causally upstream of or within generation of neurons [mutant phenotype: PMID 16267092]
- Fgf8 acts causally upstream of or within cell proliferation in forebrain [mutant phenotype: PMID 16613831]
- Fgf8 acts causally upstream of or within heart morphogenesis [mutant phenotype: PMID 16696966]
- Fgf8 acts causally upstream of or within blood vessel remodeling [genetic interaction: PMID 17000704]
- Fgf8 acts causally upstream of or within fibroblast growth factor receptor signaling pathway [direct assay: PMID 9435295]
- Fgf8 acts causally upstream of or within positive regulation of cell population proliferation [direct assay, genetic interaction, mutant phenotype: PMID 10381577, PMID 16245339, PMID 16720880]
- Fgf8 acts causally upstream of or within inner ear morphogenesis [genetic interaction: PMID 15809037]
- Fgf8 acts causally upstream of or within neural plate morphogenesis [mutant phenotype: PMID 16613831]
- Fgf8 acts causally upstream of or within fibroblast growth factor receptor signaling pathway (occurs in olfactory epithelium; occurs in neuron) [mutant phenotype: PMID 16245339]
- Fgf8 acts causally upstream of or within telencephalon development (results in development of telencephalon) [mutant phenotype: PMID 16613831]
- Fgf8 acts causally upstream of or within positive regulation of G protein-coupled receptor signaling pathway [direct assay: PMID 19307307]
- Fgf8 acts causally upstream of or within positive regulation of gene expression (input Ldb2) [genetic interaction: PMID 9847236]
- Fgf8 acts causally upstream of or within mesodermal cell migration (occurs in embryo mesoderm; results in movement of mesodermal cell) [mutant phenotype: PMID 10421635]
- Fgf8 acts causally upstream of or within heart looping [mutant phenotype: PMID 10411502]
- Fgf8 acts causally upstream of or within embryo development ending in birth or egg hatching [mutant phenotype: PMID 14623825]
- Fgf8 acts causally upstream of or within cell migration involved in mesendoderm migration (occurs in definitive endoderm; results in movement of endodermal cell) [mutant phenotype: PMID 10421635]
- Fgf8 acts causally upstream of or within outflow tract morphogenesis [genetic interaction: PMID 21364285]
- Fgf8 acts causally upstream of or within negative regulation of apoptotic process (occurs in optic vesicle) [mutant phenotype: PMID 16613831]
- Fgf8 acts causally upstream of or within positive regulation of ERK1 and ERK2 cascade [genetic interaction: PMID 24431450]
- Fgf8 acts causally upstream of or within branching involved in salivary gland morphogenesis [mutant phenotype: PMID 15063181]
- Fgf8 acts causally upstream of or within cell migration involved in mesendoderm migration (occurs in definitive endoderm; results in movement of mesodermal cell) [mutant phenotype: PMID 10421635]
- Fgf8 acts causally upstream of or within embryonic neurocranium morphogenesis (occurs in vault of skull) [genetic interaction: PMID 27395007]
- Fgf8 acts causally upstream of or within determination of left/right symmetry [mutant phenotype: PMID 10411502]
- Fgf8 acts causally upstream of or within negative regulation of neuron apoptotic process (occurs in olfactory epithelium) [mutant phenotype: PMID 16245339]
- Fgf8 acts causally upstream of or within limb morphogenesis [genetic interaction: PMID 15328019]
- Fgf8 acts causally upstream of or within embryonic hindlimb morphogenesis (results in morphogenesis of hindlimb bud) [genetic interaction: PMID 16245339]
- Fgf8 acts causally upstream of or within positive regulation of mitotic nuclear division [direct assay: PMID 12783783]
- Fgf8 acts causally upstream of or within thyroid-stimulating hormone-secreting cell differentiation (occurs in remnant of Rathke's pouch) [direct assay: PMID 9463347]
- Fgf8 acts causally upstream of or within midbrain-hindbrain boundary development (results in development of future brain) [mutant phenotype: PMID 17601531]
- Fgf8 acts causally upstream of or within branching involved in blood vessel morphogenesis (occurs in 6th arch artery) [genetic interaction: PMID 15996652]
- Fgf8 acts causally upstream of or within epithelial to mesenchymal transition involved in endocardial cushion formation [direct assay: PMID 21364285]
- Fgf8 acts causally upstream of or within negative regulation of apoptotic process (occurs in future forebrain) [mutant phenotype: PMID 16613831]
- Fgf8 acts causally upstream of or within aorta morphogenesis [genetic interaction: PMID 21364285]
- Fgf8 acts causally upstream of or within larynx morphogenesis (occurs in larynx) [genetic interaction: PMID 28177282]
- Fgf8 acts causally upstream of or within subpallium development (results in development of cerebral cortex ventricular layer) [mutant phenotype: PMID 16613831]
- Fgf8 acts causally upstream of or within positive regulation of peptidyl-tyrosine phosphorylation [mutant phenotype: PMID 16399079]
- Fgf8 acts causally upstream of or within organ induction [genetic interaction: PMID 15741321]
- Fgf8 acts causally upstream of or within branching involved in blood vessel morphogenesis (occurs in 4th arch artery) [genetic interaction: PMID 15996652]
- Fgf8 acts causally upstream of or within thyroid gland development (results in development of thyroid primordium) [mutant phenotype: PMID 19389367]
- Fgf8 acts causally upstream of or within heart development (results in development of outflow tract) [mutant phenotype: PMID 16720879, PMID 16720880]
- Fgf8 acts causally upstream of or within otic vesicle formation (results in formation of anatomical entity otocyst) [genetic interaction: PMID 17601531]
- Fgf8 acts causally upstream of or within positive regulation of gene expression (input Lhx6) [direct assay: PMID 9847236]
- Fgf8 acts causally upstream of or within kidney development (results in development of metanephros) [mutant phenotype: PMID 16049111]
- Fgf8 acts causally upstream of or within cell migration involved in mesendoderm migration (occurs in embryo mesoderm; results in movement of mesodermal cell) [mutant phenotype: PMID 10421635]
- Fgf8 acts causally upstream of or within heart development (results in development of heart right ventricle) [mutant phenotype: PMID 16720880]
- Fgf8 acts causally upstream of or within cell migration involved in mesendoderm migration (occurs in embryo mesoderm; results in movement of endodermal cell) [mutant phenotype: PMID 10421635]
- Fgf8 acts causally upstream of or within forebrain dorsal/ventral pattern formation [mutant phenotype: PMID 16613831]
- Fgf8 acts causally upstream of or within regulation of odontogenesis of dentin-containing tooth [genetic interaction: PMID 9244299]